BioModels BIOMD0000000300: go here.

Organism: Homo sapiens
Publication: PMID 20955552
Annotated as: GO:0070483, GO:0001666, GO:0070482, DOID:2835

This a model from the article:
Hypoxia-dependent sequestration of an oxygen sensor by a widespread structural motif can shape the hypoxic response - a predictive kinetic model
Bernhard Schmierer, Béla Novák1 and Christopher J Schofield BMC Systems Biology2010, 4:139 20955552,
Abstract:
Background
The activity of the heterodimeric transcription factor hypoxia inducible factor (HIF) is regulated by the post-translational, oxygen-dependent hydroxylation of its α-subunit by members of the prolyl hydroxylase domain (PHD or EGLN)-family and by factor inhibiting HIF (FIH). PHD-dependent hydroxylation targets HIFα for rapid proteasomal degradation; FIH-catalysed asparaginyl-hydroxylation of the C-terminal transactivation domain (CAD) of HIFα suppresses the CAD-dependent subset of the extensive transcriptional responses induced by HIF. FIH can also hydroxylate ankyrin-repeat domain (ARD) proteins, a large group of proteins which are functionally unrelated but share common structural features. Competition by ARD proteins for FIH is hypothesised to affect FIH activity towards HIFα; however the extent of this competition and its effect on the HIF-dependent hypoxic response are unknown.
Results
To analyse if and in which way the FIH/ARD protein interaction affects HIF-activity, we created a rate equation model. Our model predicts that an oxygen-regulated sequestration of FIH by ARD proteins significantly shapes the input/output characteristics of the HIF system. The FIH/ARD protein interaction is predicted to create an oxygen threshold for HIFα CAD-hydroxylation and to significantly sharpen the signal/response curves, which not only focuses HIFα CAD-hydroxylation into a defined range of oxygen tensions, but also makes the response ultrasensitive to varying oxygen tensions. Our model further suggests that the hydroxylation status of the ARD protein pool can encode the strength and the duration of a hypoxic episode, which may allow cells to memorise these features for a certain time period after reoxygenation.
Conclusions
The FIH/ARD protein interaction has the potential to contribute to oxygen-range finding, can sensitise the response to changes in oxygen levels, and can provide a memory of the strength and the duration of a hypoxic episode. These emergent properties are predicted to significantly shape the characteristics of HIF activity in animal cells. We argue that the FIH/ARD interaction should be taken into account in studies of the effect of pharmacological inhibition of the HIF-hydroxylases and propose that the interaction of a signalling sensor with a large group of proteins might be a general mechanism for the regulation of signalling pathways.
There are there models described in the paper. 1) Skeleton Model 1 (SKM1) - HIFα CAD-hydroxylation in the absence of the FIH/AR-interaction. 2) Skeleton Model 2 (SKM2) - FIG sequestration by ARD proteins and oxygen-dependent FIH-release. 3) Full Model (Fusion of SKM1 and SKM2) - the effects of the FIH/ARD proteins interaction on HIFα CAD-hydroxylation.
This model corresponds to the "Full Model" described in the paper. The model reproduces figure 5 of the publication.

Compartments: Cell (size 1) GO:0005623

Species
- Htot: symbol species_1; initial 0; UniProt Q99814 EPAS1; UniProt Q16665 HIF1A; UniProt Q9Y2N7 HIF3A
- H: symbol species_2; initial 0; UniProt Q99814 EPAS1; UniProt Q16665 HIF1A; UniProt Q9Y2N7 HIF3A
- A: symbol species_3; initial 100; UniProt P16157 ANK1
- HOH: symbol species_4; initial 0; fixed; UniProt Q16665 HIF1A; UniProt Q99814 EPAS1; UniProt Q9Y2N7 HIF3A
- Atot: symbol species_5; initial 100; fixed; UniProt P16157 ANK1
- AOH: symbol species_6; initial 0; fixed; UniProt P16157 ANK1
- Ftot: symbol species_7; initial 1; fixed; UniProt Q9NWT6 HIF1AN
- Ptot: symbol species_8; initial 0.2; fixed; UniProt Q3T1B0; UniProt Q9NTU9
- HF: symbol species_9; initial 0; fixed
- HP: symbol species_10; initial 0; fixed
- O2: symbol species_11; initial 0; fixed; CHEBI:15379
- FIHfree: symbol species_12; initial 0.00990099; fixed
- CAD: symbol species_13; initial 0; fixed
- NAD: symbol species_14; initial 0; fixed
- CADOH: symbol species_15; initial 0; fixed
- A for plotting: symbol species_16; initial 1; fixed

Reactions
1. Htot synthesis (production): (nothing) => Htot
   rate = compartment_1 * function_1(parameter_18)
   GO:0009058
2. Htot basal degradation (degradation): Htot => (nothing)
   rate = compartment_1 * parameter_17 * species_1
   GO:0030163
3. Htot induced degradation (degradation): Htot => (nothing)
   modifiers: Ptot (raises the rate), O2 (raises the rate), HP (lowers the rate)
   rate = compartment_1 * function_2(parameter_8, species_8, species_11, parameter_4, species_1, species_10)
   GO:0030163
4. H synthesis (production): (nothing) => H
   rate = compartment_1 * function_1(parameter_18)
   GO:0009058
5. H basal degardation (degradation): H => (nothing)
   rate = compartment_1 * parameter_17 * species_2
   GO:0030163
6. H induced degradation (degradation): H => (nothing)
   modifiers: Ptot (raises the rate), O2 (raises the rate), HP (lowers the rate)
   rate = compartment_1 * function_3(species_2, parameter_8, species_8, species_11, parameter_4, species_10)
   GO:0030163
7. H hydroxylation: H => (nothing)
   modifiers: Ftot (raises the rate), O2 (raises the rate), HF (lowers the rate)
   rate = compartment_1 * vFH(species_7, species_11, parameter_1, species_2, parameter_7, species_9, parameter_13)
   GO:0018126
8. A synthesis (production): (nothing) => A
   rate = compartment_1 * function_1(parameter_16)
   GO:0009058
9. A degradation (degradation): A => (nothing)
   rate = compartment_1 * parameter_14 * species_3
   GO:0030163
10. A hydroxylation: A => (nothing)
   modifiers: Ftot (raises the rate), O2 (raises the rate), Atot
   rate = compartment_1 * vFA(species_7, species_11, parameter_1, species_3, parameter_6, species_5, parameter_9, parameter_13)
   GO:0018126

Rules and equations
- species_4 = species_1 - species_2
- species_6 = species_5 - species_3
- species_10 = 0.5 * (species_1 - species_8 - parameter_4 + sqrt((parameter_4 - species_1 + species_8)^2 + 4 * species_1 * parameter_4))
- species_13 = species_2 / (parameter_5 + species_1)
- species_14 = species_1 / (parameter_5 + species_1)
- species_16 = species_3 / species_5
- species_15 = (species_1 - species_2) / (parameter_5 + species_1)
- parameter_14 = 1 / parameter_11
- parameter_16 = species_5 / parameter_11
- parameter_7 = parameter_2 / parameter_3 * (parameter_3 + species_3 + parameter_6 * (species_5 - species_3))
- species_9 = 0.5 * (species_2 - species_7 - parameter_7 + sqrt((parameter_7 - species_2 + species_7)^2 + 4 * species_2 * parameter_7))
- species_12 = (parameter_2 + species_9) / (parameter_7 + species_9)
- parameter_9 = parameter_3 / parameter_2 * (parameter_2 + species_9)
- parameter_13 = parameter_8 * parameter_10

Functions
- function_1(v) = v
- function_2(kcatPH, Ptot, O2, KdPH, Htot, HP) = Htot * kcatPH * Ptot * O2 / (1 + O2) / (KdPH + Ptot + HP)
- vFH(Ftot, O2, alpha, H, KiFH, HF, KcatFH) = H * KcatFH * Ftot * O2 / (alpha + O2) / (KiFH + Ftot + HF)
- vFA(Ftot, O2, alpha, A, gamma, Atot, KiFA, KcatFH) = A * KcatFH * Ftot * O2 / (alpha + O2) / (KiFA + A + gamma * (Atot - A))
- function_3(H, kcatPH, Ptot, O2, KdPH, HP) = H * kcatPH * Ptot * O2 / (1 + O2) / (KdPH + Ptot + HP)

Parameters
parameter_1 (alpha) = 0.33; parameter_2 (KdFH) = 1; parameter_3 (KdFA) = 1; parameter_4 (KdPH) = 1; parameter_5 (KdHRE) = 0.3; parameter_6 (gamma) = 0; parameter_8 (kcatPH) = 500; parameter_10 (w) = 1; parameter_11 (eps) = 5; parameter_17 (kdeg_H) = 1; parameter_18 (ksyn_H) = 1